EC 3.4.21.65: Thermomycolin (BRENDA)
Reaction: Rather nonspecific hydrolysis of proteins. Preferential cleavage: Ala-/-, Tyr-/-, Phe-/- in small molecule substrates
Class: Hydrolases > Acting on peptide bonds (peptidases) > Serine endopeptidases
Synonyms: EC 3.4.21.14, Proteinase, Malbranchea pulchella sulfurea extracellular, Thermomycolase

Protein in Malbranchea pulchella: var. sulfurea [Gaucher 1976, Voordouw 1976, Voordouw 1975, Voordouw 1974a, Stevenson 1975, Ong 1976, Voordouw 1974b]
Substrates and products in Malbranchea pulchella: Acetyl-Ala-Ala-Ala methyl ester + H2O -> ? [Gaucher 1976, Stevenson 1975]; Bovine serum albumin + H2O -> Hydrolyzed bovine serum albumin [Gaucher 1976]; Carboxybenzoyl-Gly 4-nitrophenyl ester + H2O -> ? [Gaucher 1976]; Carboxybenzoyl-L-Ala 4-nitrophenyl ester + H2O -> ? [Gaucher 1976]; Carboxybenzoyl-L-Phe 4-nitrophenyl ester + H2O -> ? [Gaucher 1976]; casein + H2O -> hydrolyzed casein [Gaucher 1976]; Glucagon + H2O -> Hydrolyzed glucagon (preferential cleavage of Thr5-Phe6, Ser8-Asp9, Lys12-Tyr13, Asp15-Ser16, Ser16-Arg17 and Arg17-Arg18, no amino acids observed in the digest; product: no amino acids observed in the digest) [Gaucher 1976]; slow release of peptides from native collagen [Gaucher 1976, Stevenson 1975]; active site sequence: Leu-Ser-(Gly)-Thr-Ser-Met [Gaucher 1976]; specificity towards small synthetic ester substrates: preference in decreasing order for L-Ala, L-Tyr, L-Phe, Gly, L-Leu, L-Trp, L-Val, L-Lys, L-Pro on the carboxyl side of the bond hydrolyzed [Gaucher 1976]; no keratinase activity [Gaucher 1976, Stevenson 1975]; Oxidized insulin A-chain + H2O -> Hydrolyzed oxidized insulin A-chain (no amino acids observed in the digest; product: no amino acids observed in the digest) [Gaucher 1976]; Oxidized insulin B-chain + H2O -> Hydrolyzed oxidized insulin B-chain (no amino acids observed in the digest; product: no amino acids observed in the digest) [Gaucher 1976]; Benzyloxycarbonyl-Gly-Pro-Leu-Gly-Pro + H2O -> ? [Stevenson 1975]; Elastin-Congo Red + H2O -> Hydrolyzed elastin-Congo Red [Stevenson 1975]; Glucagon + H2O -> Hydrolyzed glucagon [Stevenson 1975]; no well-defined specificity for particular amino acid residues is evident, but ready hydrolysis of peptide bonds within sequences containing non-polar residues [Stevenson 1975]; Oxidized insulin A-chain + H2O -> Hydrolyzed oxidized insulin A-chain [Stevenson 1975]; Oxidized insulin B-chain + H2O -> Hydrolyzed oxidized insulin B-chain [Stevenson 1975]; not: N-acetyl-L-Tyr ethyl ester [Ong 1976]; small synthetic ester substrates are preferentially hydrolyzed at bonds situated on the carboxyl side of aromatic or apolar amino acid residues which are not beta-branched, positively charged or of the D-configuration [Ong 1976]
Inhibitors (-) in Malbranchea pulchella: 4-Methylphenylsulfonyl fluorides [Gaucher 1976]; 4-Nitrophenylsulfonyl fluorides [Gaucher 1976]; BaCl2 (weak) [Gaucher 1976]; Carboxybenzoyl halomethyl ketones (L-Phe-CH2Cl and L-Phe-CH2Br) [Gaucher 1976]; CdCl2 [Gaucher 1976]; CoCl2 [Gaucher 1976]; CuCl2 [Gaucher 1976]; DFP [Gaucher 1976]; Egg white trypsin inhibitor [Gaucher 1976]; HgCl2 [Gaucher 1976]; Lima bean trypsin inhibitor [Gaucher 1976]; MgCl2 [Gaucher 1976]; MnCl2 [Gaucher 1976]; NiCl2 [Gaucher 1976]; Phenylmethylsulfonyl fluorides [Gaucher 1976]; Soybean trypsin inhibitor [Gaucher 1976]; ZnCl2 [Gaucher 1976]; Serine protease inhibitors [Ong 1976]
KM in Malbranchea pulchella: 1.5 mM for Acetyl-Ala-Ala-Ala methyl ester [Gaucher 1976, Stevenson 1975]
kcat in Malbranchea pulchella: 2050 s-1 for Acetyl-Ala-Ala-Ala methyl ester [Stevenson 1975]
Localisation in Malbranchea pulchella: extracellular [Gaucher 1976, Voordouw 1975, Ong 1976]
Source tissue in Malbranchea pulchella: culture medium [Gaucher 1976]
Subunits in Malbranchea pulchella: x * 33000, Malbranchea pulchella var. sulfurea, SDS-PAGE [Voordouw 1974a, Voordouw 1974b]; x * 32000-33000, Malbranchea pulchella, SDS-PAGE of diisopropylphosphorylthermomycolase [Voordouw 1974a]
Molecular weight in Malbranchea pulchella: 11000-17500 Da (Malbranchea pulchella var. sulfurea, gel filtration) [Gaucher 1976, Voordouw 1974b]; 32000 Da (Malbranchea pulchella var. sulfurea, sedimentation equilibrium measurement) [Gaucher 1976, Voordouw 1974b]; 32700 Da (Malbranchea pulchella var. sulfurea, amino acid analysis) [Gaucher 1976]; 32000-33000 Da (Malbranchea pulchella, sedimentation equilibrium, of diisopropylphosphorylthermomycolase) [Voordouw 1974a]; 33000 Da (x * 33000, Malbranchea pulchella var. sulfurea, SDS-PAGE) [Voordouw 1974a, Voordouw 1974b]
pH optimum in Malbranchea pulchella: pI: 6.0 [Gaucher 1976, Ong 1976]; 8.5 (casein) [Gaucher 1976]; 8.5 (bovine serum albumin) [Gaucher 1976, Ong 1976]
pH stability in Malbranchea pulchella: 3.5 (rapid and irreversible denaturation below) [Gaucher 1976]; 4.5-10.5 (30°C, 2 h, stable) [Gaucher 1976, Ong 1976]; 6-9.6 (30°C, 20 h, stable) [Gaucher 1976, Ong 1976]; 8.5 (optimum pH for stability) [Gaucher 1976, Ong 1976]; 6.5-9.5 (30°C, 20 h, stable) [Ong 1976]
Thermal stability in Malbranchea pulchella: significant thermostability, especially in the presence of Ca2+ [Gaucher 1976]; 70 °C (maximal thermostability 10 mM Ca2+) [Gaucher 1976, Voordouw 1974a, Ong 1976]; 73 °C (t1/2: 7.5 min without Ca2+) [Gaucher 1976]; 73 °C (110 min with 10 mM Ca2+) [Gaucher 1976, Ong 1976]; role of Ca2+ in thermal stability [Voordouw 1976, Voordouw 1975]; at calcium concentrations 1 mM and 10 mM the enzyme undergoes a sharp thermal denaturation with transition temperatures at 69°C and 75°C, respectively [Voordouw 1974a]
Stability in Malbranchea pulchella: Autolysis, which is the dominant inactivation process below 50°C, is decreased by the presence of calcium or macromolecules [Gaucher 1976]; Denaturation by freeze-drying [Gaucher 1976]; Denaturation by freezing [Gaucher 1976]; No loss of activity after 12 h of agitation on a reciprocal shaker in the absence of silicone antifoam agent or in the presence of both the antifoam agent and 5% Ficoll [Gaucher 1976]; Particularly thermostable in the presence of Ca2+ [Gaucher 1976]; Urea denaturation, 8 M, is markedly inhibited by the binding of a single Ca2+ [Gaucher 1976]; Calcium stabilizes against autolysis [Voordouw 1974a]; Extensive autolysis, especially at low calcium concentrations produces low MW peptide material [Voordouw 1974a]; Freezing and freeze-drying causes a considerable loss of activity [Voordouw 1974a]; Repeated freeze-drying causes insolubilization [Voordouw 1974a]; Macromolecules and Ca2+ provide protection against significant autolysis [Ong 1976]
Storage in Malbranchea pulchella: -20°C [Gaucher 1976]

References:
[Gaucher 1976] Gaucher, G.M.; Stevenson, K.J. Thermomycolin (1976), Methods Enzymol., 45, 415-433.
[Voordouw 1976] Voordouw, G.; Milo, C.; Roche, R.S. Role of bound calcium ions in thermostable, proteolytic enzymes. Separation of intrinsic and calcium ion contributions to the kinetic thermal stability (1976), Biochemistry, 15, 3716-3724.
[Voordouw 1975] Voordouw, G.; Roche, R.S. The role of bound calcium ions in thermostable, proteolytic enzymes. I. Studies on thermomycolase, the thermostable protease fron the fungus Malbranchea pulchella (1975), Biochemistry, 14, 4659-4666.
[Voordouw 1974a] Voordouw, G.; Gaucher, G.M.; Roche, R.S. Physiochemical properties of thermomycolase, the thermostable, extracellular, serine protease of the fungus Malbranchea pulchella (1974), Can. J. Biochem., 52, 981-990.
[Stevenson 1975] Stevenson, K.J.; Gaucher, G.M. The substrate specificity of thermomycolase, an extracellular serine proteinase from the thermophilic fungus Malbranchea pulchella var. sulfurea (1975), Biochem. J., 151, 527-542.
[Ong 1976] Ong, P.S.; Gaucher, G.M. Production, purification and characterization of thermomycolase, the extracellular serine protease of the thermophilic fungus Malbranchea pulchella var. sulfurea (1976), Can. J. Microbiol., 22, 165-176.
[Voordouw 1974b] Voordouw, G.; Gaucher, G.M.; Roche, R.S. Anomalous molecular weights to proteases in gel chromatography (1974), Biochem. Biophys. Res. Commun., 58, 8-12.